Ligand: fms-related tyrosine kinase 3 ligand (FLT3LG)
Organism: Homo sapiens

Receptors in cell-cell communication lists:
FLT3 (Receptor-type tyrosine-protein kinase FLT3): listed by Kirouac 2010